# purine-rich element-binding protein gamma
KEGG ortholog K21800
Symbol: PURG

[Functional classification]
  KEGG Orthology (KO) > Brite Hierarchies > Protein families: genetic information processing > DNA replication proteins
  DNA replication proteins > Eukaryotic type > DNA Replication Termination Factors > Other termination factors

[Genes in model organisms]
  Homo sapiens (human): PURG
  Mus musculus (house mouse): Purg
  Rattus norvegicus (rat): Purg
  Danio rerio (zebrafish): purg

[References]
  Liu H and Johnson EM. Distinct proteins encoded by alternative transcripts of the PURG gene, located contrapodal to WRN on chromosome 8, determined by differential termination/polyadenylation. Nucleic Acids Res 30:2417-26 (2002) doi:10.1093/nar/30.11.2417
